Curated chemical-gene interactions, Comparative Toxicogenomics Database
Organism: Homo sapiens

Interactions in context:
- the compound results in increased activity of [ABCG5 protein binds to ABCG8 protein] (PMID 17055487)

Compound: 3-DOXYLANDROSTANOL (MeSH C010987)
